tRNA(Ile)-lysidine synthetase (EC:6.1.1.5) (tilS, b0188, UniProt P52097)

Organism: Escherichia coli K-12 MG1655
EC: 6.3.4.19

Reactions
[tRNA(Ile2)]-cytidine34 + L-Lysine + Adenosine triphosphate <=> [tRNA(Ile2)]-lysidine34 + Adenosine monophosphate + Pyrophosphate + Water
(tRNA(Ile2))-cytidine(34) + L-Lysine + Adenosine triphosphate => (tRNA(Ile2))-lysidine(34) + Adenosine monophosphate + Pyrophosphate + Water

Metabolites
Adenosine monophosphate; Adenosine triphosphate; L-Lysine; Pyrophosphate; Water